Text mining of the figure suggests these Mus musculus genes: Bdnf, Trpc3, da, Ltp

Caption: Schematic summary of the study’s key findings and proposed mechanism. (Left panel, Chronic Ethanol Exposure) In the intermittent access two-bottle choice (IA2BC) paradigm, chronic ethanol consumption decreases BDNF levels (red downward arrow) in the ventral tegmental area (VTA). This leads to impaired long-term potentiation of GABAergic synapses onto VTA DA neurons (LTPGABA; represented by unchanged eIPSC traces), which fails to provide a functional “brake” (red X over brake icon) on DA neuron activity. Consequently, DA neurons become hyperactive, contributing to increased motivation for ethanol, as evidenced by a higher breakpoint in an operant progressive ratio task (red upward arrow). The inset shows a coronal mouse brain section highlighting the VTA (red dashed box). (Right panel, Exogenous BDNF Intervention) Microinjection of exogenous BDNF into the VTA restores BDNF-TrkB signaling. This normalizes DA neuron hyperactivity and rescues LTPGABA (represented by potentiated eIPSC traces), thereby re-engaging the inhibitory “brake”. At the behavioral level, this synaptic repair translates to a significant reduction in the motivation to work for ethanol, indicated by a lower breakpoint (blue downward arrow). (Central panel, Proposed Synaptic Mechanism) A detailed view of a GABAergic synapse in the VTA illustrates the proposed molecular pathways. BDNF binding to postsynaptic TrkB receptors may enhance NMDAR function within the PSD-95 scaffold, leading to calcium influx, activation of neuronal nitric oxide synthase (nNOS), and production of nitric oxide (NO). NO acts as a retrograde messenger, diffusing to the presynaptic terminal to activate the sGC-cGMP-PKG pathway, ultimately promoting GABA release. Additionally, BDNF binding to presynaptic TrkB receptors may activate phospholipase CY (PLCY), leading to diacylglycerol (DAG)-mediated activation of transient receptor potential canonical 3 (TRPC3) channels, causing calcium influx that facilitates GABA vesicle release. Together, these actions converge to restore synaptic strength at inhibitory synapses
Paper: BDNF restores impaired long-term potentiation of GABAergic synapses induced by chronic ethanol exposure in the VTA and attenuates reward-seeking behavior. Jun-Wei Xiong, et al. Mol Psychiatry. 2026 Mar 23;31(7). PMC13269129, F7
Pathway figure: BDNF Restores Ethanol-Impaired GABAergic Synaptic Plasticity and Reduces Effortful Reward-Seeking Behavior
